MNXR175431: FAD-OX-RXN.c

Reaction: Red-FADH2-Flavoproteins (MNXM1105764) + iron-sulfur protein (MNXM57767) = Ox-FAD-Flavoproteins (MNXM1105938) + a reduced iron-sulfur protein (MNXM5752)
Not balanced or not checked.
Compounds:
- Red-FADH2-Flavoproteins (MNXM1105764; seedM:cpd28055)
- iron-sulfur protein (MNXM57767; chebi:35135)
- Ox-FAD-Flavoproteins (MNXM1105938; seedM:cpd27730)
- a reduced iron-sulfur protein (MNXM5752; metacycM:FeS-Proteins-Reduced)

The same reaction in each source database:
- ModelSEED rxn19687 (FAD-OX-RXN.c): FeS-Proteins + Red-FADH2-Flavoproteins = 2 H+ + FeS-Proteins-Reduced + Ox-FAD-Flavoproteins
